MRPS26: innate immunity interactions
Curated in InnateDB. Organism: Homo sapiens.

RNF2 interacts with MRPS26 (physical association). anti bait coimmunoprecipitation, epithelial cell, prostate gland, PMID 24457600; affinity chromatography technology, PMID 24457600
ZNF707 interacts with MRPS26 (physical association). anti tag coimmunoprecipitation, epithelial cell, embryonic kidney cell line, PMID 26186194